LuxR family transcriptional regulator, quorum-sensing system regulator BjaR1
KEGG ortholog K18098
Symbol: bjaR1, rpaR, rhiR

## Pathways
  Quorum sensing (map02024)

## Functional classification
  KEGG Orthology (KO) > Brite Hierarchies > Protein families: genetic information processing > Transcription factors
  Transcription factors > Prokaryotic type > Helix-turn-helix > LuxR family

## Genes in model organisms
  Pseudomonas aeruginosa PAO1: PA1136

## Cross-references
  COG: COG2771

## References
  Lindemann A et al. Isovaleryl-homoserine lactone, an unusual branched-chain quorum-sensing signal from the soybean symbiont Bradyrhizobium japonicum. Proc Natl Acad Sci U S A 108:16765-70 (2011) doi:10.1073/pnas.1114125108
